Pathway: protein lipoylation via endogenous pathway
Organism: Francisella tularensis subsp. tularensis (strain WY96-3418)

Class: Protein modification

Sub-pathway: protein N(6)-(lipoyl)lysine from octanoyl-[acyl-carrier-protein]
Step 1 of 2: Octanoyltransferase, gene lipB (FTW_0938), UniProt A4IXX8, EC 2.3.1.181
  octanoyl-[ACP] + L-lysyl-[protein] = N(6)-octanoyl-L-lysyl-[protein] + holo-[ACP] + H(+) [RHEA:17665]
  Location: Cytoplasm
  Function: Catalyzes the transfer of endogenously produced octanoic acid from octanoyl-acyl-carrier-protein onto the lipoyl domains of lipoate-dependent enzymes. Lipoyl-ACP can also act as a substrate although octanoyl-ACP is likely to be the physiological substrate.
  Evidence for the pathway: by sequence model
Step 2 of 2: Lipoyl synthase, gene lipA (FTW_1075), UniProt A4IY90, EC 2.8.1.8
  [[Fe-S] cluster scaffold protein carrying a second [4Fe-4S](2+) cluster] + N(6)-octanoyl-L-lysyl-[protein] + 2 oxidized [2Fe-2S]-[ferredoxin] + 2 S-adenosyl-L-methionine + 4 H(+) = [[Fe-S] cluster scaffold protein] + N(6)-[(R)-dihydrolipoyl]-L-lysyl-[protein] + 4 Fe(3+) + 2 hydrogen sulfide + 2 5'-deoxyadenosine + 2 L-methionine + 2 reduced [2Fe-2S]-[ferredoxin] [RHEA:16585]
  Cofactors: [4Fe-4S] cluster
  Location: Cytoplasm
  Evidence for the pathway: by sequence model
